Xylt1 (MGI:MGI:2451073)
Organism: Mus musculus
Type: Gene Ontology causal activity model

Annotated activities:
- Xylt1 acts causally upstream of or within cellular response to heat (occurs in lens) [direct assay: PMID 18755693]